Lung organoids generation from induced pluripotent stem cells (iPSCs) and primary lung tissues
In vitro biomimetic models for respiratory diseases: progress in lung organoids and lung-on-a-chip. Xiaochun Zhang, et al. Stem Cell Res Ther. 2025;16(NA). PMC12312423, F2

Schematic overview of lung organoids generation from induced pluripotent stem cells (iPSCs) and primary lung tissues. iPSCs are sequentially differentiated through three key stages: definitive endoderm, foregut endoderm, and NKX2-1⁺ lung progenitor cells. Activation of the WNT signaling pathway (via CHIR99021) and inhibition of TGF-β signaling (via SB431542) in high-density sorted NKX2-1⁺ cells promotes the formation of alveolar-like organoids containing type I and type II alveolar epithelial cells (SFTPB⁺, SFTPC⁺). Stimulation with FGF10 further supports the development of lung organoids enriched with type I and II alveolar epithelial cells (SFTPB⁺, SFTPC⁺), goblet cells (SCGB1A1⁺), basal cells (TP63⁺), ciliated cells (FOXJ1⁺), and mesenchymal components (ECAD⁺). Further induction using CHIR99021, FGF7, FGF10, BMP4, and retinoic acid leads to branching lung organoids containing mesenchymal cells (ZEB1⁺), airway-like cells (SOX2⁺), and diverse cell populations. Furthermore, airway organoids can be generated by embedding lung progenitor cells, fibroblasts, and lung microvascular endothelial cells from adult lung tissue in a 3D Matrigel matrix within Transwell or culture dishes, followed by growth factor stimulation resulting in pseudostratified ciliated epithelium and other airway cell types. Fetal lung organoids are derived by isolating stem cells from fetal amniotic fluid (indicated by the dashed arrow)

Text mining of the figure suggests these Homo sapiens genes: FGF2, BMP4, EGF, FGF10, FGF7
Text mining of the figure suggests these Mus musculus genes: Fgf2, Bmp4, Egf, tip, Fgf10, sb, Fgf7
